6 reactions in ModelSEED biochemistry, ordered through shared intermediates.

1. rxn23335 | GcvH:[lipoyl domain] amidotransferase | Lipoyl-Protein + Octanoylated-Gcv-H <=> Gcv-H + Octanoylated-domains | EC 2.3.1.-
2. rxn23336 | octanoyl:GcvH transferase | Octanoyl-ACP + Gcv-H <=> H+ + ACP + Octanoylated-Gcv-H | EC 2.3.1.181
3. rxn40803 | unnamed reaction | BCCP-monomers + Octanoylated-Gcv-H <=> Gcv-H + Octanoylated-domains | EC 2.3.1.204
4. rxn26483 | LS | 2 S-Adenosyl-L-methionine + 2 H2S + Octanoylated-domains <=> 2 L-Methionine + 2 H+ + 2 5'-Deoxyadenosine + Lipoyl-Protein-N6-lipoyllysine | EC 2.8.1.8
5. rxn42083 | unnamed reaction | 2 S-Adenosyl-L-methionine + 7 H+ + Octanoylated-domains + 2 Reduced-ferredoxins + Fe4S4-Cluster-Protein <=> 2 L-Methionine + 2 H2S + 2 5'-Deoxyadenosine + 4 Fe+2 + Dihydro-Lipoyl-Proteins + 2 Oxidized-ferredoxins + Iron-Sulfur-Cluster-Scaffold-Proteins
6. rxn46633 | octanoyl:GcvH transferase | Octanoyl-ACP + Gcv-H <=> H+ + ACP

Name of this MetaCyc pathway: lipoate biosynthesis and incorporation III (Bacillus)
Classes: Lipoate Biosynthesis; Cofactor, Prosthetic Group, Electron Carrier, and Vitamin Biosynthesis